MNXR201583: reaction in the MetaNetX namespace

Reaction: 3-O-methyl-L-dopa (MNXM10073) [side 1] + L-phenylalanine (MNXM741664) [side 2] = 3-O-methyl-L-dopa (MNXM10073) [side 2] + L-phenylalanine (MNXM741664) [side 1]
Mass and charge balanced. Transport between compartments.
Compounds:
- 3-O-methyl-L-dopa (MNXM10073; chebi:133668), C10H13NO4, charge 0, SMILES COC1=C(O)C=CC(C[C@H]([NH3+])C(=O)[O-])=C1
- L-phenylalanine (MNXM741664; chebi:58095), C9H11NO2, charge 0, SMILES [NH3+][C@@H](CC1=CC=CC=C1)C(=O)[O-]

The same reaction in each source database:
- Rhea 71443: 3-O-methyl-L-dopa(out) + L-phenylalanine(in) = 3-O-methyl-L-dopa(in) + L-phenylalanine(out)
